Pathway: UDP-N-acetyl-alpha-D-glucosamine biosynthesis
Organism: Shigella sonnei (strain Ss046)

Class: Nucleotide-sugar biosynthesis

Sub-pathway: N-acetyl-alpha-D-glucosamine 1-phosphate from alpha-D-glucosamine 6-phosphate (route II)
Step 2 of 2: Bifunctional protein GlmU, gene glmU (SSON_3889), UniProt Q3YVN4, EC 2.7.7.23, 2.3.1.157
  alpha-D-glucosamine 1-phosphate + acetyl-CoA = N-acetyl-alpha-D-glucosamine 1-phosphate + CoA + H(+) [RHEA:13725]
  N-acetyl-alpha-D-glucosamine 1-phosphate + UTP + H(+) = UDP-N-acetyl-alpha-D-glucosamine + diphosphate [RHEA:13509]
  Cofactors: Mg(2+)
  Location: Cytoplasm
  Evidence for the pathway: by sequence model

Sub-pathway: UDP-N-acetyl-alpha-D-glucosamine from N-acetyl-alpha-D-glucosamine 1-phosphate
Step 1 of 1: Bifunctional protein GlmU, gene glmU (SSON_3889), UniProt Q3YVN4, EC 2.7.7.23, 2.3.1.157
  alpha-D-glucosamine 1-phosphate + acetyl-CoA = N-acetyl-alpha-D-glucosamine 1-phosphate + CoA + H(+) [RHEA:13725]
  N-acetyl-alpha-D-glucosamine 1-phosphate + UTP + H(+) = UDP-N-acetyl-alpha-D-glucosamine + diphosphate [RHEA:13509]
  Cofactors: Mg(2+)
  Location: Cytoplasm
  Evidence for the pathway: by sequence model
